A drug group

## Class
* Neuropsychiatric agent
* DG01595  Cholinesterase inhibitor
* DG01593  Acetylcholinesterase inhibitor
* DG01719  Parasympathomimetic agent

This drug group is Neostigmine.
KEGG drug group DG00987

## Members
* D08261  Neostigmine (BAN)
* D00995  Neostigmine bromide (JAN/USP/INN)  <JP>
* D00998  Neostigmine methylsulfate (JP19/USP)  <JP/US>

## Comment
* ATC code: N07AA01 S01EB06
